Dydrogesterone (JP19/USP/INN)
KEGG drug D01217
Also called: Duphaston (TN); Gynorest (TN)

Properties:
  Formula: C21H28O2
  Exact mass: 312.2089
  Mol weight: 312.44

Efficacy:
  Menstruation disorder agent, Progesterone receptor agonist

Targets:
  NR3C3 (PGR)

Pathways of the targets:
  Oocyte meiosis (hsa04114)
  Progesterone-mediated oocyte maturation (hsa04914)
  Estrogen signaling pathway (hsa04915)

Metabolism:
  Enzyme: CYP3A4

Class:
  Hormonal agent
  DG02004  Progesterone
  DG01666  Progesterone receptor agonist
  Metabolizing enzyme substrate
  DG01633  CYP3A/CYP3A4 substrate
  DG02913  CYP3A4 substrate

Classification:
  Anatomical Therapeutic Chemical (ATC) classification > G GENITO URINARY SYSTEM AND SEX HORMONES > G03 SEX HORMONES AND MODULATORS OF THE GENITAL SYSTEM > G03D PROGESTOGENS > G03DB Pregnadien derivatives > G03DB01 Dydrogesterone
  Therapeutic category of drugs in Japan > 2  Agents affecting individual organs > 24  Hormones > 247  Estrogen and progesterone preparations > 2478  Synthetic progestins
  Drug groups > Hormonal agent > DG02004  Progesterone
  Drug groups > Hormonal agent > DG01666  Progesterone receptor agonist
  Drug groups > Metabolizing enzyme substrate > DG01633  CYP3A/CYP3A4 substrate > DG02913  CYP3A4 substrate
  Drug classes > Endocrine and hormonal agent > DG02004  Progesterone
  Target-based classification of drugs > Nuclear receptors > Estrogen like receptors > 3-Ketosteroid receptor > NR3C3 (PGR)
  Drugs listed in the Japanese Pharmacopoeia > Chemicals
  Drug metabolizing enzymes and transporters [br08309.html] > Drug metabolizing enzymes

Comment:
  Progestin
  Therapeutic category: 2478
  ATC code: G03DB01
  Product: D01217<JP>

Cross-references:
  CAS: 152-62-5
  PubChem: 7848280
  ChEBI: 31527
  LigandBox: D01217
  J-GLOBAL: J3.272G
